perchlorate
Homo sapiens, Comparative Toxicogenomics Database, MeSH C494474

Perchlorate results in decreased activity of protein:
- CA1, CA2, CA5A, CA9 (PMID 15664814)

Perchlorate results in increased expression of protein:
- TSHB (PMID 20439182)

Interactions in context:
- perchlorate binds to and results in decreased activity of PAPSS1 protein (PMID 15065880)
- perchlorate inhibits the reaction [mibolerone promotes the reaction [SLC5A5 protein results in increased uptake of Sodium Iodide]] (PMID 14633711)
- perchlorate inhibits the reaction [SLC5A5 protein results in increased abundance of Sodium Iodide] (PMID 15347726)
- perchlorate inhibits the reaction [SLC5A5 protein results in increased uptake of Iodides] (PMID 15850642, 15941870)
- perchlorate inhibits the reaction [SLC5A5 protein results in increased uptake of Sodium Iodide] (PMID 12601449)
- [Iodides deficiency co-treated with perchlorate] results in increased expression of TSHB protein (PMID 20439182)

Effects on cell and tissue processes:
- perchlorate results in decreased developmental growth, in Musculoskeletal System (PMID 26151950)
- perchlorate affects erythrocyte homeostasis, in Erythrocytes (PMID 25673971)
- perchlorate results in increased hormone secretion, in Blood (PMID 20439182)
- perchlorate affects iron ion homeostasis, in Serum (PMID 25673971)
- perchlorate affects lymphocyte homeostasis, in Lymphocytes (PMID 25673971)
- perchlorate affects regulation of thyroid hormone generation, in Serum (PMID 26485730)
- [perchlorate affects regulation of thyroid hormone generation] which affects the abundance of Thyroxine, in Serum (PMID 26485730)
- [perchlorate affects regulation of thyroid hormone generation] which results in increased expression of TSHB protein, in Serum (PMID 26485730)
- [[Nitrates co-treated with perchlorate co-treated with thiocyanate] results in increased thyroid-stimulating hormone secretion] which results in increased secretion of TSHB protein, in Serum (PMID 26408806)
- perchlorate results in increased thyroid-stimulating hormone secretion, in Blood (PMID 20439182)
